Proline Biosynthesis in an organism that the file does not name
Subsystem of OptFlux repository model iMG746, a genome-scale metabolic model of an organism that the file does not name. It holds 2 reactions and 1 gene.

1. glutamate 5 semialdehyde dehydrogenase (G5SD2), EC 1.2.1.41
   L-Glutamate-5-phosphate + H + Nicotinamide-adenine-dinucleotide--reduced => L-Glutamate-5-semialdehyde + Nicotinamide-adenine-dinucleotide + Phosphate  (cytoplasm)
   Genes: Mbar_A0482

2. L glutamate 5 semialdehyde dehydratase reversible (G5SADr)
   L-Glutamate-5-semialdehyde <=> 1-Pyrroline-5-carboxylate + H2O + H  (cytoplasm)